MNXR137044: Carbamoyl phosphate transport in via proton symport

Reaction: 2 PMF [side 1] + carbamoyl phosphate [side 1] = 2 PMF [side 2] + carbamoyl phosphate [side 2]
Mass and charge balanced. Transport between compartments.

The same reaction in each source database:
- ModelSEED rxn12519 (Carbamoyl phosphate transport in via proton symport): 2 H+ [outside] + Carbamoylphosphate [outside] = 2 H+ [inside] + Carbamoylphosphate [inside]
